# mTOR signaling pathway
KEGG reference pathway map04150
Class: Environmental Information Processing > Signal transduction

The mammalian (mechanistic) target of rapamycin (mTOR) is a highly conserved serine/threonine protein kinase, which exists in two complexes termed mTOR complex 1 (mTORC1) and 2 (mTORC2). mTORC1 contains mTOR, Raptor, PRAS40, Deptor, mLST8, Tel2 and Tti1. mTORC1 is activated by the presence of growth factors, amino acids, energy status, stress and oxygen levels to regulate several biological processes, including lipid metabolism, autophagy, protein synthesis and ribosome biogenesis. On the other hand, mTORC2, which consists of mTOR, mSin1, Rictor, Protor, Deptor, mLST8, Tel2 and Tti1, responds to growth factors and controls cytoskeletal organization, metabolism and survival.

Interactions and regulation:
- L-Leucine inhibits SESN2.
- SESN2 inhibits MIOS group (MIOS, SEH1, WDR24, WDR59, SEC13).
- MIOS group inhibits DEPDC5/NPRL2/NPRL3.
- DEPDC5/NPRL2/NPRL3 inhibits RRAGA_B.
- RRAGA_B binds RRAGC_D.
- L-Arginine inhibits CASTOR1.
- CASTOR1 inhibits MIOS group.
- CASTOR1 binds CASTOR2.
- SLC7A5 binds SLC3A2.
- AMP activates PRKAA.
- PRKAA activates the complex of TSC1/TSC2 + TBC1D7 by phosphorylation.
- PRKAA inhibits MTOR by phosphorylation.
- The complex of TSC1/TSC2 + TBC1D7 inhibits RHEB.
- RHEB activates MTOR.
- MTOR binds MLST8, TELO2, RAPTOR and TTI1.
- MTOR activates CLIP1, GRB10, LPIN and RPS6KB by phosphorylation.
- MTOR inhibits ULK1/ULK2 and EIF4EBP1 by phosphorylation.
- TELO2 binds TTI1.
- EIF4EBP1 inhibits EIF4E.
- RPS6KB activates EIF4B and RP-S6e by phosphorylation.
- The complex of STK11 + STRADA/STRADB + CAB39 activates PRKAA by phosphorylation.
- SLC38A9 activates LAMTOR1 group (LAMTOR1, LAMTOR2, LAMTOR3, LAMTOR4, LAMTOR5).
- LAMTOR1 group activates the complex of RRAGA_B + RRAGC_D.
- The complex of RRAGA_B + RRAGC_D activates MTOR.
- ATPeV1A group (ATPeV1A, ATPeV1B, ATPeV1C, ATPeV1D, ATPeV1E, ATPeV1F, ATPeV1G, ATPeV1H) activates LAMTOR1 group.
- FNIP1/FNIP2 binds FLCN.
- The complex of FLCN + FNIP1/FNIP2 activates the complex of RRAGA_B + RRAGC_D.
- SKP2 inhibits RRAGA_B by ubiquitination.
- RNF152 inhibits RRAGA_B by ubiquitination.
- WNT1 group (WNT1, WNT2, WNT3, WNT4, WNT5, WNT6, WNT7, WNT8, WNT9, WNT10, WNT11, WNT16) activates the complex of FZD1_7 group (FZD1_7, FZD2, FZD3, FZD4, FZD5_8, FZD6, FZD9_10, FZDN) + LRP5_6.
- The complex of FZD1_7 group + LRP5_6 activates DVL.
- DVL inhibits GSK3B.
- GSK3B activates the complex of TSC1/TSC2 + TBC1D7 by phosphorylation.
- TNF activates TNFRSF1A.
- TNFRSF1A activates IKBKB.
- IKBKB inhibits the complex of TSC1/TSC2 + TBC1D7 by phosphorylation.
- FZD1_7 group binds LRP5_6.
- DDIT4 activates the complex of TSC1/TSC2 + TBC1D7.
- DEPTOR inhibits MTOR.
- PTEN inhibits Phosphatidylinositol-3,4,5-trisphosphate by phosphorylation.
- Phosphatidylinositol-3,4,5-trisphosphate activates PDPK1.
- PDPK1 activates AKT by phosphorylation.
- AKT activates IKBKA.
- AKT inhibits AKT1S1 and the complex of TSC1/TSC2 + TBC1D7 by phosphorylation.
- AKT1S1 inhibits RAPTOR and MTOR.
- IKBKA activates MTOR by phosphorylation.
- MTOR binds RICTOR.
- MTOR activates RHOA, PRKCA/PRKCB/PRKCG and SGK1 by phosphorylation.
- RICTOR binds MAPKAP1 and PRR5.
- IGF1/INS activates IGF1R/INSR.
- IGF1R/INSR activates GRB2 and IRS1.
- GRB2 activates SOS.
- SOS activates HRAS/KRAS/NRAS.
- HRAS/KRAS/NRAS activates BRAF/RAF1.
- BRAF/RAF1 activates MAP2K1/MAP2K2 by phosphorylation.
- MAP2K1/MAP2K2 activates ERK by phosphorylation.
- ERK activates RPS6KA by phosphorylation.
- ERK inhibits the complex of TSC1/TSC2 + TBC1D7 by phosphorylation.
- RPS6KA inhibits the complex of TSC1/TSC2 + TBC1D7 by phosphorylation.
- IRS1 activates PIK3CA_B_D/PIK3R1_2_3 by phosphorylation.
- PIK3CA_B_D/PIK3R1_2_3 activates Phosphatidylinositol-3,4,5-trisphosphate.
- PIK3CA_B_D/PIK3R1_2_3 activates MTOR by phosphorylation.
- GRB10 inhibits IGF1R/INSR.
- RPS6KB inhibits IRS1 by phosphorylation.

Orthologs on the map:
- wingless-type MMTV integration site family, member 2 (WNT2, K00182): human WNT2, WNT2B
- wingless-type MMTV integration site family, member 3 (WNT3, K00312): human WNT3, WNT3A
- wingless-type MMTV integration site family, member 4 (WNT4, K00408): human WNT4
- wingless-type MMTV integration site family, member 5 (WNT5, K00444): human WNT5A, WNT5B
- wingless-type MMTV integration site family, member 6 (WNT6, K00445): human WNT6
- wingless-type MMTV integration site family, member 7 (WNT7, K00572): human WNT7A, WNT7B
- wingless-type MMTV integration site family, member 8 (WNT8, K00714): human WNT8A, WNT8B
- phosphatidylinositol-4,5-bisphosphate 3-kinase catalytic subunit alpha/beta/delta (PIK3CA_B_D, K00922) [EC 2.7.1.153]: human PIK3CA, PIK3CB, PIK3CD, PIK3CG
- wingless-type MMTV integration site family, member 9 (WNT9, K01064): human WNT9A, WNT9B
- phosphatidylinositol-3,4,5-trisphosphate 3-phosphatase and dual-specificity protein phosphatase PTEN (PTEN, K01110) [EC 3.1.3.16, 3.1.3.48, 3.1.3.67]: human PTEN; budding yeast TEP1
- wingless-type MMTV integration site family, member 10 (WNT10, K01357): human WNT10B, WNT10A
- wingless-type MMTV integration site family, member 11 (WNT11, K01384): human WNT11
- wingless-type MMTV integration site family, member 16 (WNT16, K01558): human WNT16
- V-type H+-transporting ATPase subunit H (ATPeV1H, K02144): human ATP6V1H; budding yeast VMA13
- V-type H+-transporting ATPase subunit A (ATPeV1A, ATP6A, K02145) [EC 7.1.2.2]: human ATP6V1A; budding yeast VMA1
- V-type H+-transporting ATPase subunit B (ATPeV1B, ATP6B, K02147): human ATP6V1B1, ATP6V1B2; budding yeast VMA2
- V-type H+-transporting ATPase subunit C (ATPeV1C, ATP6C, K02148): human ATP6V1C2, ATP6V1C1; budding yeast VMA5
- V-type H+-transporting ATPase subunit D (ATPeV1D, ATP6M, K02149): human ATP6V1D; budding yeast VMA8
- V-type H+-transporting ATPase subunit E (ATPeV1E, ATP6E, K02150): human ATP6V1E1, ATP6V1E2; budding yeast VMA4
- V-type H+-transporting ATPase subunit F (ATPeV1F, ATP6S14, K02151): human ATP6V1FP2, ATP6V1F; budding yeast VMA7
- V-type H+-transporting ATPase subunit G (ATPeV1G, ATP6G, K02152): human ATP6V1G3, ATP6V1G2, ATP6V1G1; budding yeast VMA10
- frizzled 2 (FZD2, K02235): human FZD2
- frizzled 3 (FZD3, K02329): human FZD3
- segment polarity protein dishevelled (DVL, K02353): human DVL1, DVL2, DVL3
- frizzled 4 (FZD4, fz4, K02354): human FZD4
- frizzled 5/8 (FZD5_8, fz2, K02375): human FZD5, FZD8
- frizzled 6 (FZD6, K02376): human FZD6
- frizzled 1/7 (FZD1_7, fz, K02432): human FZD1, FZD7
- phosphoinositide-3-kinase regulatory subunit alpha/beta/delta (PIK3R1_2_3, K02649): human P3R3URF-PIK3R3, PIK3R5, PIK3R1, PIK3R2, PIK3R3
- classical protein kinase C alpha type (PRKCA, K02677) [EC 2.7.11.13]: human PRKCA, PRKCB, PRKCG; budding yeast PKC1
- GTPase HRas (HRAS, K02833): human HRAS
- frizzled 9/10 (FZD9_10, CD349_50, K02842): human FZD10, FZD9
- small subunit ribosomal protein S6e (RP-S6e, RPS6, K02991): human RPS6; budding yeast RPS6B, RPS6A
- low density lipoprotein receptor-related protein 5/6 (LRP5_6, K03068): human LRP6, LRP5
- glycogen synthase kinase 3 beta (GSK3B, K03083) [EC 2.7.11.26]: human GSK3B
- son of sevenless (SOS, K03099): human SOS1, SOS2; budding yeast CDC25
- tumor necrosis factor superfamily, member 2 (TNF, TNFA, K03156): human TNF
- tumor necrosis factor receptor superfamily member 1A (TNFRSF1A, TNFR1, K03158): human TNFRSF1A
- wingless-type MMTV integration site family, member 1 (WNT1, K03209): human WNT1
- translation initiation factor 4B (EIF4B, K03258): human EIF4B; budding yeast TIF3
- translation initiation factor 4E (EIF4E, K03259): human EIF4E, EIF4E1B, EIF4E2; budding yeast CDC33
- F-box and leucine-rich repeat protein 1 (S-phase kinase-associated protein 2) (SKP2, FBXL1, K03875): human SKP2
- growth factor receptor-bound protein 2 (GRB2, K04364): human GRB2
- B-Raf proto-oncogene serine/threonine-protein kinase (BRAF, K04365) [EC 2.7.11.1]: human BRAF
- RAF proto-oncogene serine/threonine-protein kinase (RAF1, K04366) [EC 2.7.11.1]: human RAF1
- mitogen-activated protein kinase kinase 1 (MAP2K1, MEK1, K04368) [EC 2.7.12.2]: human MAP2K1
- mitogen-activated protein kinase kinase 2 (MAP2K2, MEK2, K04369) [EC 2.7.12.2]: human MAP2K2
- ragulator complex protein LAMTOR3 (LAMTOR3, MP1, K04370): human LAMTOR3
- mitogen-activated protein kinase 1/3 (ERK, MAPK1_3, K04371) [EC 2.7.11.24]: human MAPK1, MAPK3; budding yeast FUS3, KSS1
- ribosomal protein S6 kinase alpha-1/2/3/6 (RPS6KA, K04373) [EC 2.7.11.1]: human RPS6KA6, RPS6KA1, RPS6KA2, RPS6KA3
- RAC serine/threonine-protein kinase (AKT, K04456) [EC 2.7.11.1]: human AKT3, AKT1, AKT2
- inhibitor of nuclear factor kappa-B kinase subunit alpha (IKBKA, IKKA, K04467) [EC 2.7.11.10]: human CHUK
- Ras homolog gene family, member A (RHOA, K04513): human RHOA; budding yeast RHO1
- insulin (INS, K04526): human INS
- insulin receptor (INSR, CD220, K04527) [EC 2.7.10.1]: human INSR
- ribosomal protein S6 kinase beta (RPS6KB, K04688) [EC 2.7.11.1]: human RPS6KB1, RPS6KB2
- frizzled (FZDN, fz3, K04690)
- insulin-like growth factor 1 receptor (IGF1R, CD221, K05087) [EC 2.7.10.1]: human IGF1R
- insulin-like growth factor 1 (IGF1, K05459): human IGF1
- 3-phosphoinositide dependent protein kinase-1 (PDPK1, K06276) [EC 2.7.11.1]: human PDPK1; budding yeast PKH3, PKH1, PKH2
- solute carrier family 3, member 2 (SLC3A2, MDU1, K06519): human SLC3A2
- 5'-AMP-activated protein kinase, catalytic alpha subunit (PRKAA, AMPK, K07198) [EC 2.7.11.31]: human PRKAA1, PRKAA2
- serine/threonine-protein kinase mTOR (MTOR, FRAP, K07203) [EC 2.7.11.1]: human MTOR; budding yeast TOR1, TOR2
- regulatory associated protein of mTOR (RAPTOR, K07204): human RPTOR; budding yeast KOG1
- eukaryotic translation initiation factor 4E binding protein 1 (EIF4EBP1, K07205): human EIF4EBP1
- tuberous sclerosis 1 (TSC1, K07206): human TSC1
- tuberous sclerosis 2 (TSC2, K07207): human TSC2
- Ras homolog enriched in brain (RHEB, K07208): human RHEB; budding yeast RHB1
- inhibitor of nuclear factor kappa-B kinase subunit beta (IKBKB, IKKB, K07209) [EC 2.7.11.10]: human IKBKB
- serine/threonine-protein kinase 11 (STK11, LKB1, K07298) [EC 2.7.11.1]: human STK11
- GTPase KRas (KRAS, KRAS2, K07827): human KRAS; budding yeast RAS2, RAS1
- GTPase NRas (NRAS, K07828): human NRAS
- target of rapamycin complex subunit LST8 (MLST8, GBL, K08266): human MLST8; budding yeast LST8
- rapamycin-insensitive companion of mTOR (RICTOR, K08267): human RICTOR; budding yeast TSC11
- serine/threonine-protein kinase ULK2 (ULK2, ATG1, K08269) [EC 2.7.11.1]: human ULK3, ULK1, ULK2; budding yeast ATG1
- DNA-damage-inducible transcript 4 (DDIT4, REDD1, K08270): human DDIT4
- STE20-related kinase adapter protein alpha (STRADA, LYK5, K08271): human STRADA
- calcium binding protein 39 (CAB39, MO25, K08272): human CAB39, CAB39L; budding yeast HYM1
- folliculin (FLCN, BHD, K09594): human FLCN
- CAP-Gly domain-containing linker protein 1 (CLIP1, RSN, K10421): human CLIP1
- telomere length regulation protein (TELO2, TEL2, K11137): human TELO2; budding yeast TEL2
- serum/glucocorticoid-regulated kinase 1 (SGK1, K13302) [EC 2.7.11.1]: human SGK1
- solute carrier family 7 (L-type amino acid transporter), member 5 (SLC7A5, LAT1, K13780): human SLC7A5
- protein transport protein SEC13 (SEC13, K14004): human SEC13; budding yeast SEC13
- nucleoporin SEH1 (SEH1, K14299): human SEH1L; budding yeast SEH1
- solute carrier family 38 (sodium-coupled neutral amino acid transporter), member 9 (SLC38A9, K14995): human SLC38A9
- E3 ubiquitin-protein ligase RNF152 (RNF152, K15705) [EC 2.3.2.27]: human RNF152
- phosphatidate phosphatase LPIN (LPIN, K15728) [EC 3.1.3.4]: human LPIN1, LPIN3, LPIN2; budding yeast PAH1
- insulin receptor substrate 1 (IRS1, K16172): human IRS1
- proline-rich AKT1 substrate 1 (AKT1S1, PRAS40, K16184): human AKT1S1
- Ras-related GTP-binding protein A/B (RRAGA_B, K16185): human RRAGB, RRAGA; budding yeast GTR1
- Ras-related GTP-binding protein C/D (RRAGC_D, K16186): human RRAGD, RRAGC; budding yeast GTR2
- ragulator complex protein LAMTOR5 (LAMTOR5, HBXIP, K16344): human LAMTOR5
- STE20-related kinase adapter protein beta (STRADB, K17532): human STRADB
- classical protein kinase C beta type (PRKCB, K19662) [EC 2.7.11.13]: human PRKCB
- classical protein kinase C gamma type (PRKCG, K19663) [EC 2.7.11.13]: human PRKCG
- growth factor receptor-bound protein 10 (GRB10, K20064): human GRB10
- sestrin 2 (SESN2, K20394): human SESN2
- TBC1 domain family member 7 (TBC1D7, K20396): human TBC1D7-LOC100130357, TBC1D7
- ragulator complex protein LAMTOR1 (LAMTOR1, K20397): human LAMTOR1
- ragulator complex protein LAMTOR2 (LAMTOR2, K20398): human LAMTOR2
- ragulator complex protein LAMTOR4 (LAMTOR4, K20399): human LAMTOR4
- folliculin-interacting protein 1 (FNIP1, K20400): human FNIP1
- folliculin-interacting protein 2 (FNIP2, K20401): human FNIP2
- DEP domain-containing mTOR-interacting protein (DEPTOR, K20402): human DEPTOR
- TELO2-interacting protein 1 (TTI1, K20403): human TTI1; budding yeast TTI1
- SEA/GATOR complex protein SEA1/DEPDC5 (DEPDC5, SEA1, K20404): human DEPDC5; budding yeast IML1
- nitrogen permease regulator 2 (NPRL2, NPR2, K20405): human NPRL2; budding yeast NPR2
- nitrogen permease regulator 3 (NPRL3, NPR3, K20406): human NPRL3; budding yeast NPR3
- SEA/GATOR complex protein SEA4/MIOS (MIOS, MIO, K20407): human MIOS; budding yeast SEA4
- SEA/GATOR complex protein SEA2/WDR24 (WDR24, SEA2, K20408): human WDR24; budding yeast RTC1
- SEA/GATOR complex protein SEA3/WDR59 (WDR59, SEA3, K20409): human WDR59; budding yeast MTC5
- target of rapamycin complex 2 subunit MAPKAP1/AVO1 (MAPKAP1, SIN1, K20410): human MAPKAP1; budding yeast AVO1
- proline-rich protein 5 (PRR5, PROTOR, K20411): human PRR5, PRR5L
- serine/threonine-protein kinase ULK1 (ULK1, K21357) [EC 2.7.11.1]: human ULK1
- cytosolic arginine sensor for mTORC1 subunit 1 (CASTOR1, K23080): human CASTOR1
- cytosolic arginine sensor for mTORC1 subunit 2 (CASTOR2, K23081): human CASTOR2

Compounds:
- AMP (C00020)
- L-Arginine (C00062)
- L-Leucine (C00123)
- Phosphatidylinositol-3,4,5-trisphosphate (C05981)

Network elements (human):
- IGF-IGF1R-PI3K signaling pathway (N00582)
- TSC1/2-mTORC1 signaling pathway (N01575)
- STRAD/STK11- TSC signaling pathway (N01576)
- GATOR1-mTORC1 signaling pathway (N01578)
- FLCN-mTORC1 signaling pathway (N01584)

Related pathways:
- Glycerolipid metabolism (map00561)
- MAPK signaling pathway (map04010)
- Autophagy - animal (map04140)
- PI3K-Akt signaling pathway (map04151)
- AMPK signaling pathway (map04152)
- Regulation of actin cytoskeleton (map04810)
- Insulin signaling pathway (map04910)

References:
- Kennedy BK and Lamming DW. The Mechanistic Target of Rapamycin: The Grand ConducTOR of Metabolism and Aging. Cell Metab 23:990-1003 (2016) doi:10.1016/j.cmet.2016.05.009
- Shimobayashi M and Hall MN. Making new contacts: the mTOR network in metabolism and signalling crosstalk. Nat Rev Mol Cell Biol 15:155-62 (2014) doi:10.1038/nrm3757
- Huang K and Fingar DC. Growing knowledge of the mTOR signaling network. Semin Cell Dev Biol 36:79-90 (2014) doi:10.1016/j.semcdb.2014.09.011
- Bockaert J and Marin P. mTOR in Brain Physiology and Pathologies. Physiol Rev 95:1157-87 (2015) doi:10.1152/physrev.00038.2014
- Caron A et al. The Roles of mTOR Complexes in Lipid Metabolism. Annu Rev Nutr 35:321-48 (2015) doi:10.1146/annurev-nutr-071714-034355
- Shimobayashi M and Hall MN. Multiple amino acid sensing inputs to mTORC1. Cell Res 26:7-20 (2016) doi:10.1038/cr.2015.146
- Bar-Peled L and Sabatini DM. Regulation of mTORC1 by amino acids. Trends Cell Biol 24:400-6 (2014) doi:10.1016/j.tcb.2014.03.003
- Fingar DC. Rag Ubiquitination Recruits a GATOR1: Attenuation of Amino Acid-Induced mTORC1 Signaling. Mol Cell 58:713-5 (2015) doi:10.1016/j.molcel.2015.05.029
- Cai H et al. Recent Advances in Adipose mTOR Signaling and Function: Therapeutic Prospects. Trends Pharmacol Sci 37:303-17 (2016) doi:10.1016/j.tips.2015.11.011
- Eyre TA et al. Time now to TORC the TORC? New developments in mTOR pathway inhibition in lymphoid malignancies. Br J Haematol 166:336-51 (2014) doi:10.1111/bjh.12945
- Jewell JL and Guan KL. Nutrient signaling to mTOR and cell growth. Trends Biochem Sci 38:233-42 (2013) doi:10.1016/j.tibs.2013.01.004
- Wood TL et al. mTOR: a link from the extracellular milieu to transcriptional regulation of oligodendrocyte development. ASN Neuro 5:e00108 (2013) doi:10.1042/AN20120092
- Kim SG et al. Nutrient regulation of the mTOR complex 1 signaling pathway. Mol Cells 35:463-73 (2013) doi:10.1007/s10059-013-0138-2
- Laplante M and Sabatini DM. mTOR signaling at a glance. J Cell Sci 122:3589-94 (2009) doi:10.1242/jcs.051011
- Alessi DR et al. LKB1-dependent signaling pathways. Annu Rev Biochem 75:137-63 (2006) doi:10.1146/annurev.biochem.75.103004.142702
- Dan HC et al. PI3K/Akt promotes feedforward mTORC2 activation through IKKalpha. Oncotarget 7:21064-75 (2016) doi:10.18632/oncotarget.8383
- Saxton RA and Sabatini DM. mTOR Signaling in Growth, Metabolism, and Disease. Cell 168:960-976 (2017) doi:10.1016/j.cell.2017.02.004
- PubMed ids linked to this entry: 16756488, 19812304, 23421405, 23465396, 23694989, 24556838, 24698685, 24842496, 25242279, 26046644, 26185979, 26269525, 26658722, 26700098, 27027448, 27304501, 28283069
